SPHK2 (Homo sapiens): relations recorded in Recon X
These relations were computed from reaction records, so a cited paper may support only one of the underlying steps.

SPHK2 catalyses a step that follows the step catalysed by KDSR [PMID 10751414, 15328338].
SPHK2 catalyses a step that precedes the step catalysed by GLB1 [PMID 2061324, 5432798, 10751414, 11018465].
SPHK2 controls consumption of sphinganine(1+) [PMID 10751414]; sphingosine(1+) [PMID 10751414].
SPHK2 controls production of sphinganine 1-phosphate(1-) [PMID 10751414]; sphingosine 1-phosphate(1-) [PMID 10751414].